3alpha,12alpha-Dihydroxy-5beta-pregnan-20-one
KEGG compound C15391

[Properties]
- Formula: C21H34O3
- Exact mass: 334.2508
- Mol weight: 334.4929

[Cross-references]
- PubChem: 17396388
- ChEBI: 79892
- NIKKAJI: J322.215B
